TAF4B: pathway-derived functional interactions
Reactome functional interaction network. Organism: Homo sapiens.

TAF4B acts on [catalysis] TP53.
TAF4B is acted on by [catalysis, same complex, shared input] CCNH, CDK7, ERCC2, ERCC3, GTF2F1, GTF2F2, GTF2H1, GTF2H2, GTF2H3, GTF2H4, GTF2H5, MNAT1, POLR2A, POLR2B, POLR2C, POLR2D, POLR2E, POLR2F, POLR2G, POLR2H, POLR2I, POLR2J, POLR2K, POLR2L.
TAF4B is acted on by [expression control] MAX, MYC.
TAF4B is functionally linked, without direction, to [same complex, shared input] GTF2A1, GTF2A2, GTF2B, GTF2E1, GTF2E2.
TAF4B is functionally linked, without direction, to [same complex] TAF1, TAF10, TAF11, TAF12, TAF13, TAF15, TAF1L, TAF2, TAF3, TAF4, TAF5, TAF6, TAF7, TAF9, TAF9B, TBP.